2,2',4,4'-tetrahydroxybenzophenone
Rodentia, Comparative Toxicogenomics Database, MeSH C035476

Effects on cell and tissue processes:
- 2,2',4,4'-tetrahydroxybenzophenone results in increased positive regulation of intracellular estrogen receptor signaling pathway, in Uterus (PMID 30192161)
